Top three molecular networks identified by Ingenuity Pathway Analysis (IPA): (a) Network 1
Whole Genome Sequencing of Familial Non-Medullary Thyroid Cancer Identifies Germline Alterations in MAPK/ERK and PI3K/AKT Signaling Pathways. Aayushi Srivastava, et al. Biomolecules. 2019 Oct;9(10):605. PMC6843654, F4

The top three molecular networks identified by Ingenuity Pathway Analysis (IPA): (a) Network 1. Protein Synthesis, Cardiovascular System Development and Function, Cellular Assembly and Organization; (b) Network 2. Cell Morphology, Cellular Assembly and Organization, Cellular Development and (c) Network 3. Endocrine System Disorders, Metabolic Disease, Organismal Injury and Abnormalities. Genes from our input-data that were prioritized based on pedigree segregation and PHRED-like CADD scores are shown in peach. Our top coding and non-coding candidates are highlighted in dark orange. Interactions of central genes of the network are highlighted in blue.

Automatic matches of the figure's words to Homo sapiens gene names (unchecked): SGTB, OBSCN, ESPL1, RNF216, MOGAT2, SPRED1, NKTR, MYLK, MECP2, CRKL, NF2, TACC2, LANCL2, AKAP13, SATB2, PTPRE, SETX, CHEK2, SMAD1, HCN4, CTSH, PROS1, CTSS, SPARC, LAMA1, B4GALT4, EPYC, RNF20, TTN, NCAM2, THRB, STRN
